a sphingoid base + a fatty acyl-CoA = an N-acyl-sphingoid base + CoA + H(+)
Rhea reaction RHEA:53424

Left side:
- a sphingoid base [sphingoid base(1+)]: CHEBI:84410; formula C3H9NO2R, charge 1; SMILES *[C@@H](O)[C@@H]([NH3+])CO
- a fatty acyl-CoA [fatty acyl-CoA(4−)]: CHEBI:77636; formula C22H31N7O17P3SR, charge -4; SMILES *C(=O)SCCNC(=O)CCNC(=O)[C@H](O)C(C)(C)COP(=O)([O-])OP(=O)([O-])OC[C@H]1O[C@@H](n2cnc3c(N)ncnc32)[C@H](O)[C@@H]1OP(=O)([O-])[O-]
Right side:
- an N-acyl-sphingoid base [N-acylsphingoid]: CHEBI:83273; formula C4H7NO3R2, charge 0; SMILES [1*][C@@H](O)[C@H](CO)NC([2*])=O
- CoA [coenzyme A(4−)]: CHEBI:57287; formula C21H32N7O16P3S, charge -4; SMILES CC(C)(COP(=O)([O-])OP(=O)([O-])OC[C@H]1O[C@@H](n2cnc3c(N)ncnc32)[C@H](O)[C@@H]1OP(=O)([O-])[O-])[C@@H](O)C(=O)NCCC(=O)NCCS
- H(+) [hydron]: CHEBI:15378; formula H, charge 1; SMILES [H+]
Reaction SMILES (left to right): *[C@@H](O)[C@@H]([NH3+])CO.*C(=O)SCCNC(=O)CCNC(=O)[C@H](O)C(C)(C)COP(=O)([O-])OP(=O)([O-])OC[C@H]1O[C@@H](N2C=NC3=C2N=CN=C3N)[C@H](O)[C@@H]1OP(=O)([O-])[O-]>>[1*][C@@H](O)[C@H](CO)NC([2*])=O.CC(C)(COP(=O)([O-])OP(=O)([O-])OC[C@H]1O[C@@H](N2C=NC3=C2N=CN=C3N)[C@H](O)[C@@H]1OP(=O)([O-])[O-])[C@@H](O)C(=O)NCCC(=O)NCCS.[H+]
Status: approved, chemically balanced.
Cross-references: MetaCyc SPHINGOSINE-N-ACYLTRANSFERASE-RXN
General form of 13 reaction(s):
- sphing-4-enine + a fatty acyl-CoA = an N-acylsphing-4-enine + CoA + H(+) (RHEA:23768)
- 15-methylhexadecasphinganine + a fatty acyl-CoA = an N-acyl-15-methylhexadecasphinganine + CoA + H(+) (RHEA:34603)
- 15-methylhexadecasphing-4-enine + a fatty acyl-CoA = an N-acyl-15-methylhexadecasphing-4-enine + CoA + H(+) (RHEA:34731)
- sphinganine + a fatty acyl-CoA = an N-acylsphinganine + CoA + H(+) (RHEA:34735)
- (4R)-hydroxysphinganine + a fatty acyl-CoA = an N-acyl-(4R)-4-hydroxysphinganine + CoA + H(+) (RHEA:35651)
- heptadecasphing-4-enine + a fatty acyl-CoA = N-acyl-heptadecasphing-4-enine + CoA + H(+) (RHEA:44424)
- hexadecasphinganine + a fatty acyl-CoA = N-acylhexadecasphinganine + CoA + H(+) (RHEA:44692)
- a sphingoid base + hexadecanoyl-CoA = an N-hexadecanoyl-sphingoid base + CoA + H(+) (RHEA:61472)
- a sphingoid base + octadecanoyl-CoA = an N-octadecanoyl-sphingoid base + CoA + H(+) (RHEA:61476)
- a very long-chain fatty acyl-CoA + a sphingoid base = an N-(very-long-chain fatty acyl)-sphingoid base + CoA + H(+) (RHEA:61480)
- an ultra-long-chain fatty acyl-CoA + a sphingoid base = an N-(ultra-long-chain-acyl)-sphingoid base + CoA + H(+) (RHEA:61492)
- sphinga-4E,14Z-dienine + a fatty acyl-CoA = an N-acyl-sphinga-4E,14Z-dienine + CoA + H(+) (RHEA:63944)
- sphinga-(4E,8E)-dienine + a fatty acyl-CoA = an N-acyl-sphinga-4,8-dienine + CoA + H(+) (RHEA:76539)

Enzymes curated in Swiss-Prot (1 proteins, 1 organisms):
- Caenorhabditis elegans: lagr-1, Probable ceramide synthase lagr-1 (Q9XWE9; physiological direction left-to-right; curator inference; PMID:38677510)
